Organism: Arabidopsis thaliana
Source: GreenCells
Tissue: shoot apex

Published markers (5):
- ALMT12 (aluminum-activated, malate transporter 12): ALMT12; https://doi.org/10.1016/j.devcel.2021.02.021
- FMA (basic helix-loop-helix (bHLH) DNA-binding superfamily protein): FAMA; https://doi.org/10.1016/j.devcel.2021.02.021
- AT5G65590 (Dof-type zinc finger DNA-binding family protein): SCAP1; https://doi.org/10.1016/j.devcel.2021.02.021
- EPF1 (epidermal patterning factor 1): EPF1; https://doi.org/10.1016/j.devcel.2021.02.021
- MYB60 (myb domain protein 60): MYB60; https://doi.org/10.1016/j.devcel.2021.02.021

Cell type: Guard cells, shoot apex
